Defective SLC33A1 causes spastic paraplegia 42 (SPG42)

Organism: Homo sapiens
Source: Reactome R-HSA-5619061

The human gene SLC33A1 encodes acetyl-CoA transporter AT1. SLC33A1 transports cytosolic acetyl-CoA (Ac-CoA) to the Golgi apparatus lumen, where it serves as the substrate for acetyltransferases that O-acetylates sialyl residues of gangliosides and glycoproteins (Hirabayashi et al. 2013). Defects in SLC33A1 are the cause of spastic paraplegia autosomal dominant type 42 (SPG42; MIM:612539), a neurodegenerative disorder characterised by a variable speed of (but progressive) weakness and spasticity of the lower limbs (Lin et al. 2008, Hirabayashi et al. 2013). Defects in SLC33A1 can also cause congenital cataracts, hearing loss, and neurodegeneration (CCHLND; MIM:614482), an autosomal recessive disorder characterised by congenital cataracts, severe psychomotor retardation, and hearing loss, together with decreased serum ceruloplasmin and copper (Huppke et al. 2012).
Evidence (PubMed): 22243965, 23506891, 19061983

Parent pathway: SLC transporter disorders

Steps:

1. Defective SLC33A1 does not transport Ac-CoA from cytosol to Golgi lumen
Failed reaction: it does not take place, and no products form. Normal inputs: Ac-CoA
Takes place in: cytosol
Defective catalyst: SLC33A1 mutants [Golgi membrane], lacking its normal acetyl-CoA transmembrane transporter activity
The human gene SLC33A1 encodes acetyl-CoA transporter AT1. SLC33A1 transports cytosolic acetyl-CoA (Ac-CoA) to the Golgi apparatus lumen, where it serves as the substrate for acetyltransferases that O-acetylates sialyl residues of gangliosides and glycoproteins. Defects in SLC33A1 are the cause of spastic paraplegia autosomal dominant type 42 (SPG42; MIM:612539), a neurodegenerative disorder characterised by a variable speed of (but progressive) weakness and spasticity of the lower limbs. A mutation causing SPG42 is S113R, rendering it non-functional (Lin et al. 2008). Defects in SLC33A1 can also cause congenital cataracts, hearing loss, and neurodegeneration (CCHLND; MIM:614482), an autosomal recessive disorder characterised by congenital cataracts, severe psychomotor retardation, and hearing loss, together with decreased serum ceruloplasmin and copper. Mutations in SLC33A1 that can cause CCHLND include A110P and Y366* (Huppke et al. 2012).
Where:
  Ac-CoA = acetyl-CoA(4-)
  SLC33A1 mutants = any of SLC33A1 A110P, SLC33A1 S113R, SLC33A1 Y366*
Evidence (PubMed): 22243965, 19061983

Members (1): SLC33A1